One subsystem of iAPECO1_1312, a genome-scale metabolic model of Escherichia coli APEC O1: 46 reactions and 24 genes.

reaction | equation | compartment | EC | gene rule | PMID
1,4-alpha-D-glucan transport via diffusion (extracellular to periplasm) irreversible | 1,4-alpha-D-glucan [extracellular space] -> 1,4-alpha-D-glucan [periplasm] | several | 2.4.1.161 | lamB | -
N-acetylneuraminate transport via diffusion (extracellular to periplasm) | N-Acetylneuraminate [extracellular space] <-> N-Acetylneuraminate [periplasm] | several | - | APECO1_2120 or APECO1_RS04760 or APECO1_RS12365 | -
Adenosine transport via diffusion (extracellular to periplasm) | Adenosine [extracellular space] <-> Adenosine [periplasm] | several | - | APECO1_RS02090 | -
Adenosylcobalimin transport via ton system (extermal) | Adenosylcobalamin [extracellular space] + H+ [periplasm] -> Adenosylcobalamin [periplasm] + H+ [cytosol] | several | - | APECO1_RS22640 and (APECO1_RS06630 and APECO1_RS17450 and APECO1_RS17455) | -
Aerobactin secretion (to extracellular) | Aerobactin minus Fe3 [periplasm] + H+ [periplasm] -> Aerobactin minus Fe3 [extracellular space] + H+ [cytosol] | several | - | - | -
Aerobactin transport via ton system (extracellular) | Aerobactin [extracellular space] + H+ [periplasm] -> Aerobactin [periplasm] + H+ [cytosol] | several | - | - | -
Cobinamide transport via ton system (extermal) | Cobinamide [extracellular space] + H+ [periplasm] -> Cobinamide [periplasm] + H+ [cytosol] | several | - | APECO1_RS22640 and (APECO1_RS06630 and APECO1_RS17450 and APECO1_RS17455) | -
Cob(1)alamin transport via ton system (extermal) | Cob(I)alamin [extracellular space] + H+ [periplasm] -> Cob(I)alamin [periplasm] + H+ [cytosol] | several | - | APECO1_RS22640 and (APECO1_RS06630 and APECO1_RS17450 and APECO1_RS17455) | -
Copper transport out via proton antiport | Cu+ [cytosol] + H+ [extracellular space] -> Cu+ [extracellular space] + H+ [cytosol] | several | - | APECO1_RS02755 and APECO1_RS02760 and APECO1_RS02765 and APECO1_RS02770 | -
Deoxycytidine transport via diffusion (extracellular to periplasm) | Deoxycytidine [extracellular space] <-> Deoxycytidine [periplasm] | several | - | APECO1_RS02090 | -
Deoxyadenosine transport via diffusion (extracellular to periplasm) | Deoxyadenosine [extracellular space] <-> Deoxyadenosine [periplasm] | several | - | APECO1_RS02090 | -
Fatty acid (dodecanoate) transport via facilitated irreversible diffusion (extracellular to periplasm) | Dodecanoate (n-C12:0) [extracellular space] -> Dodecanoate (n-C12:0) [periplasm] | several | - | APECO1_RS13005 | -
Doxorubicin transport via TolC system | Doxorubicin [periplasm] + H+ [periplasm] -> Doxorubicin [extracellular space] + H+ [cytosol] | several | - | APECO1_RS02350 and APECO1_RS13815 and APECO1_RS17665 | -
Deoxyuridine transport via diffusion (extracellular to periplasm) | Deoxyuridine [extracellular space] <-> Deoxyuridine [periplasm] | several | - | APECO1_RS02090 | -
Chloramphenicol transport via TolC system | Chloramphenicol [periplasm] + H+ [periplasm] -> Chloramphenicol [extracellular space] + H+ [cytosol] | several | - | APECO1_RS02350 and APECO1_RS13815 and APECO1_RS17665 | -
Coprogen transport via ton system (extracellular) | Coprogen [extracellular space] + H+ [periplasm] -> Coprogen [periplasm] + H+ [cytosol] | several | - | APECO1_RS05560 and (APECO1_RS06630 and APECO1_RS17450 and APECO1_RS17455) | -
Fe-enterobactin transport via ton system (extracellular) | Fe-enterobactin [extracellular space] + H+ [periplasm] -> Fe-enterobactin [periplasm] + H+ [cytosol] | several | - | APECO1_RS02835 and (APECO1_RS06630 and APECO1_RS17450 and APECO1_RS17455) | -
Fusidic acid transport via TolC system | Fusidic acid [periplasm] + H+ [periplasm] -> Fusidic acid [extracellular space] + H+ [cytosol] | several | - | APECO1_RS02350 and APECO1_RS13815 and APECO1_RS17665 | -
Ferrichrome transport via ton system (extracellular) | Ferrichrome [extracellular space] + H+ [periplasm] -> Ferrichrome [periplasm] + H+ [cytosol] | several | - | APECO1_RS00810 and (APECO1_RS06630 and APECO1_RS17450 and APECO1_RS17455) | -
Glucose transport via diffusion (extracellular to periplasm) | D-Glucose [extracellular space] -> D-Glucose [periplasm] | several | - | lamB | -
Hexadecenoate transport via facilitated irreversible diffusion (extracellular to periplasm) | Hexadecenoate (n-C16:1) [extracellular space] -> Hexadecenoate (n-C16:1) [periplasm] | several | - | APECO1_RS13005 | -
Hexadecanoate transport via facilitated irreversible diffusion (extracellular to periplasm) | Hexadecanoate (n-C16:0) [extracellular space] -> Hexadecanoate (n-C16:0) [periplasm] | several | - | APECO1_RS13005 | -
Guanine transport via diffusion (extracellular to periplasm) | Guanine [extracellular space] <-> Guanine [periplasm] | several | - | APECO1_RS02090 | -
Inosine transport via diffusion (extracellular to periplasm) | Inosine [extracellular space] <-> Inosine [periplasm] | several | - | APECO1_RS02090 | -
MaltotetraoseMaltotriose transport via diffusion (extracellular to periplasm) irreversible | Maltotetraose [extracellular space] -> Maltotetraose [periplasm] | several | - | lamB | -
MaltoseMaltotriose transport via diffusion (extracellular to periplasm) irreversible | Maltose [extracellular space] -> Maltose [periplasm] | several | - | lamB | -
Maltotriose transport via diffusion (extracellular to periplasm) irreversible | Maltotriose [extracellular space] -> Maltotriose [periplasm] | several | - | lamB | -
Maltohexaose transport via diffusion (extracellular to periplasm) irreversible | Maltohexaose [extracellular space] -> Maltohexaose [periplasm] | several | - | lamB | -
MaltopentaoseMaltotriose transport via diffusion (extracellular to periplasm) irreversible | Maltopentaose [extracellular space] -> Maltopentaose [periplasm] | several | - | lamB | -
Myo-inositol phosphate transport via diffusion (extracellular to periplasm) | Myo-Inositol hexakisphosphate [extracellular space] -> Myo-Inositol hexakisphosphate [periplasm] | several | - | - | -
Minocycline transport via TolC system | H+ [periplasm] + Minocycline [periplasm] -> H+ [cytosol] + Minocycline [extracellular space] | several | - | APECO1_RS02350 and APECO1_RS13815 and APECO1_RS17665 | -
Octadecanoate transport via facilitated irreversible diffusion (extracellular to periplasm) | Octadecanoate (n-C18:0) [extracellular space] -> Octadecanoate (n-C18:0) [periplasm] | several | - | APECO1_RS13005 | -
Octadecenoate (n-C18:1) transport via facilitated irreversible diffusion (extracellular to periplasm) | Octadecenoate (n-C18:1) [extracellular space] -> Octadecenoate (n-C18:1) [periplasm] | several | - | APECO1_RS13005 | -
Protoheme transport irreversible out via diffusion (periplasm to extracellular) | Protoheme [periplasm] -> Protoheme [extracellular space] | several | - | - | -
Tetradecanoate transport via facilitated irreversible diffusion (extracellular to periplasm) | Tetradecanoate (n-C14:0) [extracellular space] -> Tetradecanoate (n-C14:0) [periplasm] | several | - | APECO1_RS13005 | -
Tetradecenoate transport via facilitated irreversible diffusion (extracellular to periplasm) | Tetradecenoate (n-C14:1) [extracellular space] -> Tetradecenoate (n-C14:1) [periplasm] | several | - | APECO1_RS13005 | -
Tetracycline transport via TolC system | H+ [periplasm] + Tetracycline [periplasm] -> H+ [cytosol] + Tetracycline [extracellular space] | several | - | APECO1_RS02350 and APECO1_RS13815 and APECO1_RS17665 | -
Uridine transport via diffusion (extracellular to periplasm) | Uridine [extracellular space] <-> Uridine [periplasm] | several | - | APECO1_RS02090 | -
Ferric 2,3-dihydroxybenzoylserine transport via ton system (extracellular) | Ferric 2,3-dihydroxybenzoylserine [extracellular space] + H+ [periplasm] -> Ferric 2,3-dihydroxybenzoylserine [periplasm] + H+ [cytosol] | several | - | (APECO1_RS03905 and (APECO1_RS06630 and APECO1_RS17450 and APECO1_RS17455)) or (APECO1_RS12055 and (APECO1_RS06630 and APECO1_RS17450 and APECO1_RS17455)) | -
Fe(III)hydroxamine transport via ton system (extracellular) | Fe(III)hydroxamate [extracellular space] + H+ [periplasm] -> Fe(III)hydroxamate [periplasm] + H+ [cytosol] | several | - | APECO1_RS00810 and (APECO1_RS06630 and APECO1_RS17450 and APECO1_RS17455) | -
Ferroxamine transport via ton system (extracellular) | Generic ferrioxamine-Fe-III [extracellular space] + H+ [periplasm] -> Generic ferrioxamine-Fe-III [periplasm] + H+ [cytosol] | several | - | APECO1_RS00810 and (APECO1_RS06630 and APECO1_RS17450 and APECO1_RS17455) | -
4-hydroxyphenylacetate transport via diffusion (extracellular to periplasm) | 4-Hydroxyphenylacetate [extracellular space] <-> 4-Hydroxyphenylacetate [periplasm] | several | - | APECO1_RS01370 or APECO1_RS04760 or APECO1_RS07795 or APECO1_RS12365 | -
Novobiocin transport via diffusion (extracellular to periplasm) | Novobiocin [extracellular space] <-> Novobiocin [periplasm] | several | - | none (spontaneous) | -
Novobiocin transport via TolC system | H+ [periplasm] + Novobiocin [periplasm] -> H+ [cytosol] + Novobiocin [extracellular space] | several | - | APECO1_RS02350 and APECO1_RS13815 and APECO1_RS17665 | -
Rifampin transport via diffusion (extracellular to periplasm) | Rifampin [extracellular space] <-> Rifampin [periplasm] | several | - | none (spontaneous) | -
Rifampin transport via TolC system | H+ [periplasm] + Rifampin [periplasm] -> H+ [cytosol] + Rifampin [extracellular space] | several | - | APECO1_RS02350 and APECO1_RS13815 and APECO1_RS17665 | -

Genes: lamB, APECO1_2120, APECO1_RS04760, APECO1_RS12365, APECO1_RS02090, APECO1_RS22640, APECO1_RS06630, APECO1_RS17450, APECO1_RS17455, APECO1_RS02755, APECO1_RS02760, APECO1_RS02765, APECO1_RS02770, APECO1_RS13005, APECO1_RS02350, APECO1_RS13815, APECO1_RS17665, APECO1_RS05560, APECO1_RS02835, APECO1_RS00810, APECO1_RS03905, APECO1_RS12055, APECO1_RS01370, APECO1_RS07795

Subsystem: Transport, Outer Membrane